ADP-L-glycero-beta-D-manno-heptose biosynthesis in Burkholderia ambifaria (strain ATCC BAA-244 / DSM 16087 / CCUG 44356 / LMG 19182 / AMMD) (Burkholderia cepacia (strain AMMD))

Class: Nucleotide-sugar biosynthesis

Sub-pathway: ADP-L-glycero-beta-D-manno-heptose from D-glycero-beta-D-manno-heptose 7-phosphate
Step 4 of 4: ADP-L-glycero-D-manno-heptose-6-epimerase, gene hldD (Bamb_0929), UniProt Q0BH85, EC 5.1.3.20
  ADP-D-glycero-beta-D-manno-heptose = ADP-L-glycero-beta-D-manno-heptose [RHEA:17577]
  Cofactors: NADP(+)
  Function: Catalyzes the interconversion between ADP-D-glycero-beta-D-manno-heptose and ADP-L-glycero-beta-D-manno-heptose via an epimerization at carbon 6 of the heptose.
  Evidence for the pathway: by sequence model
